SynGO synapse annotation of Cpt1c
GO-CAM causal activity model. Organism: Mus musculus.
Rationale: CPT1C regulates AMPAR protein expression and, in turn, synaptic abundance of GluA1- and GluA2-AMPARs. mEPSC amplitude is decreased in CPT1C KO hippocampal neurons compared to WT (Fig. 2A-C). mEPSC frequency is unchanged. Immunostaining further showed a decrease in synaptic surface GluA1 and GluA2-AMPARs (Fig. 3A-C). Decreased GluA1 and GluA2 protein expression in hippocampal tissue extracts and cultured neurons from CPT1C KO animals compared to WT (Figure 4-5). Expression of other synaptic proteins was unaffected (Fig. 4C-D, 5E-F). Overexpression of exogenous CPT1C in KO neurons was sufficient to rescue GluA1 and GluA2 protein expression and significantly increase AMPAR protein levels in WT neurons (Fig. 4I-J). CPT1C regulates AMPAR protein levels post-transcriptionally. There was no significant difference in mRNA levels of AMPARs (Gria1, Gria2) isolated from WT and CPT1C KO cultured hippocampal neurons or hippocampal tissue (Figure 6). 12/2/2018 Pim - The authors show an increased level of AMPARs in the postsynaptic density membrane (term 'regulation of neurotransmitter receptor localization to postsynaptic specialization membrane (GO:0098696)'). Because the function of CPT1C; Carnitine palmitoyltransferase 1C is believed to be upstream of membrane insertion, I have approved of the less specific term 'regulation of postsynaptic membrane neurotransmitter receptor levels (GO:0099072)' selected by the expert.. Experimental description: Animals-CPT1C knock-out mice were developed as described previously (3). After 8 back-crosses with C57BL/6J mice, littermate homozygous CPT1C KO and wild type (WT) mice were crossed separately to obtain a line for each genotype, which were used in the experiments. Hippocampi were obtained from adult male mice. Neuronal Cultures-Primary hippocampal mouse neurons were prepared from embryonic day 16 WT or CPT1C KO embryos and cultured as described previously (13). Lentiviral Infection-Two lentiviral vectors, pWPI-IRESGFP and pWPI-CPT1C-IRES-GFP, were constructed to drive cell expression of GFP and CPT1C plus GFP, respectively. The map and the sequences of these plasmids, kindly provided by Dr. Trono (Laboratory of Virology and Genetics, Ecole Polytechnique Federale de Lausanne, Switzerland), are available from Addgene Electrophysiology-For recordings of cultured hippocampal neurons at 15-16 days in vitro (DIV), coverslips...
Gene products: Cpt1c

Annotated activities:
1. activity of Cpt1c [cell fractionation, cell-based assay, confocal microscopy, immunodetection assay, knockout, over expression analysis, patch-clamp recording, qualitative western immunoblotting: PMID 26338711]
   part of: regulation of postsynaptic membrane neurotransmitter receptor levels (occurs in glutamatergic synapse (part of hippocampal formation)) [PMID 26338711]